Tenoic acid (DCF)
KEGG drug D08568
Also called: Thiophene-2-carbixylic acid; Rhinotrophyl (TN)

[Properties]
  Formula: C5H4O2S
  Exact mass: 127.9932
  Mol weight: 128.15

[Efficacy]
  Expectorant

[Cross-references]
  CAS: 527-72-0
  PubChem: 96025252
  ChEBI: 71241
  PDB-CCD: C21[PDBj]
  LigandBox: D08568
  NIKKAJI: J25.404E
